Organism: Invertebrate iridescent virus 6 (IIV-6) (Chilo iridescent virus)

Member: Probable thymidylate synthase 225R, gene IIV6-225R, UniProt Q9WBI3, EC 2.1.1.45
  dUMP + (6R)-5,10-methylene-5,6,7,8-tetrahydrofolate = 7,8-dihydrofolate + dTMP [RHEA:12104]
Member: Putative thymidylate kinase 251L, gene IIV6-251L, UniProt Q91FS1, EC 2.7.4.9
  dTMP + ATP = dTDP + ADP [RHEA:13517]
  Function: Catalyzes the conversion of dTMP to dTDP.

Pathway: dTTP biosynthesis (pyrimidine metabolism) in Invertebrate iridescent virus 6 (IIV-6) (Chilo iridescent virus).
